UPF0607
Organism: Homo sapiens
Source: UniProt family, family

Members (7):
1. A6NL46, A8MUA0, A8MUI8, A8MV72, A8MX80, Q5PR19, Q8N9G6